Kinetic measurements of one enzymatic reaction
Bos taurus: dopamine beta-monooxygenase (EC 1.14.17.1), DBH (P15101). Source: Evidence that dioxygen and substrate activation are tightly coupled in dopamine beta-monooxygenase. Implications for the reactive oxygen species (PMID 12966104).
  forward direction; tissue adrenal gland; concentration(Tyramine) 5e-05 to 0.01 M, concentration(O2) 0.000218 M, concentration(Ascorbate) 0.01 M, kcat/Km(Tyramine) 2.8e+04 ± 3000 M^-1 s^-1

Reaction: O2 + L-Ascorbate + Tyramine <-> H2O + Dehydroascorbate + 1-(4-Hydroxyphenyl)-2-aminoethanol (SABIO-RK)
MetaNetX Reaction: MNXR140467
MetaCyc Reaction: RXN-14645